Caption: Peripheral nerve injury induces the activation of nested transcription factor networks. Axonal injury leads to the unregulated flow of ions at the breach resulting in a propagating wave of depolarization and the opening of voltage gated Ca2+ channels. The rise in Ca2+ is further potentiated by Ca2+ induced Ca2+ release from internal stores (not shown). Ca2+ then activates adenylyl cyclase leading to a dramatic increase in cAMP production. This rise in cAMP promotes axon regeneration through two pathways, one initiated by PKA and the other through activation of IL-6. PKA leads to the activation of transcription factor hubs AP1 and CREB while the IL-6 pathway leads to the activation of STAT3. These three transcription factor hubs induce the expression of other regeneration associated genes (RAGs) including ATF3, another transcription factor hub crucial to the early injury and regeneration response.
Paper: Neuronal Redevelopment and the Regeneration of Neuromodulatory Axons in the Adult Mammalian Central Nervous System. Patrick Cooke, et al. Front Cell Neurosci. 2022;16:872501. PMC9074815, F3
Pathway figure: Neuronal Redevelopment and the Regeneration of Neuromodulatory Axons in the Adult Mammalian Central Nervous System
